7,8-dihydroneopterin triphosphate biosynthesis in Sodalis glossinidius (strain morsitans)

Class: Cofactor biosynthesis

Sub-pathway: 7,8-dihydroneopterin triphosphate from GTP
Step 1 of 1: GTP cyclohydrolase 1, gene folE (SG0957), UniProt Q2NUE3, EC 3.5.4.16
  GTP + H2O = 7,8-dihydroneopterin 3'-triphosphate + formate + H(+) [RHEA:17473]
  Evidence for the pathway: by sequence model
